Methionine and cysteine metabolism in Homo sapiens
Subsystem of Recon3D, a genome-scale metabolic model of Homo sapiens, version 3.01. It holds 55 reactions and 41 genes.

- 2-Aminoacrylic Acid + NADPH + 3'-Phosphoadenylyl Sulfate -> NADP+ + L-Cysteic Acid + Adenosine 3,5-Bismonophosphate in the cytosol. 2-Aminoacrylate Sulfotransferase, encoded by SULT1A3. PMID 3346220, 6351723. -this is a lumped rxn w/ an inferred reduction rxn that occurs in conjunction w/ sulfotransferase step; this reduction step has to occur in order for the transformation (2amac-->Lcyst) to be valid -used NADPH as electron donor since it is a common cofactor involved in biosynthetic steps utilizing oxygen (see Neema for further explanations)  MM
- L-Cysteic Acid + 2-Oxoglutarate <-> L-Glutamate + 3-Sulfonatopyruvate in the cytosol. L-Cysteate:2-Oxoglutarate Aminotransferase (EC 2.6.1.1), encoded by GOT1. PMID 3346220. described in PMID: 3346220 and KEGG  MM
- NAD+ + (S)-3-Sulfonatolactate <-> H+ + NADH + 3-Sulfonatopyruvate in the cytosol. L-Sulfolactate Dehydrogenase (NAD+) (EC 1.1.1.272), encoded by MDH1 or MDH1B. PMID 15758220, 3346220. AMF EC: 1.1.1.272
- 2-Oxoglutarate + L-Cysteine <-> L-Glutamate + 3-Mercaptopyruvate in the cytosol. Cysteine Transaminase (EC 2.6.1.3), encoded by GOT1. PMID 15189131, 7113743.
- L-Glutamate + 2-Keto-4-Methylthiobutyrate <-> 2-Oxoglutarate + L-Methionine in the cytosol. 2-Keto-4-Methylthiobutyrate Transamination, Reversible, no gene assigned.
- H+ + 2-Oxoglutarate + 3-Sulfino-L-Alanine -> L-Glutamate + 3-Sulfinopyruvate in the cytosol. 3-Sulfino-Alanine Transaminase (Irreversible) (EC 2.6.1.1), encoded by GOT1. PMID 3346220. MM. activity measured in rat, 3-sulfinoalanine is substrate found in human brain
- H2O + 3-Sulfinopyruvate -> H+ + Pyruvate + Sulfite in the cytosol. 3-Sulfinopyruvate Hydrolase (Spotaneous Reaction) (EC 3.13.1), no gene assigned. PMID 3346220.
- H2O + L-Cysteine <-> Ammonium + H+ + Pyruvate + Hydrosulfide in the cytosol. L-Cysteine L-Homocysteine-Lyase (Deaminating) (EC 4.4.1.1), encoded by CTH. PMID 10212249, 629532.
- H+ + L-Serine + Hydrosulfide -> H2O + L-Cysteine in the cytosol. L-Serine Hydro-Lyase (Adding Homocysteine) (EC 4.2.1.22), encoded by CBS or LOC102724560. PMID 681363.
- L-Cystine + 2 Reduced Glutathione <-> 2 L-Cysteine + Glutathione Disulfide (Oxidized Glutathione) in the cytosol. Glutathione:Cystine Oxidoreductase (EC 1.8.4.4), no gene assigned. PMID 15189131, 932033. reaction according to KEGG  MM
- NAD+ + L-Cysteine + 3-Mercaptolactate -> H+ + NADH + 3-Mercaptolactate-Cysteine Disulfide in the cytosol. 3-Mercaptolactate:Cysteine Reductase, no gene assigned. PMID 6945862.
- NADP+ + 2 L-Cysteine <-> H+ + NADPH + L-Cystine in the cytosol. NADPH:Coa-Glutathione Oxidoreductase (EC 1.8.1.9), encoded by TXNRD2 or TXNRD1. PMID 18042542.
- H2O + L-Cystine -> Ammonium + Pyruvate + 3-Disulfanyl-L-Alanine in the cytosol. L-Cystine Lysteine-Lyase (Deaminating) (EC 4.4.1.1), no gene assigned. PMID 15189131. according to reaction in KEGG  MM
- Pyruvate + L-Methionine <-> L-Alanine + 4-Methyl-Thio-Oxo-Butyrate in the cytosol. Methionine Transaminase (EC 3.1.1.3), no gene assigned. PMID 1770796, 3689352, 7848263, 619045. In the alternative transamination (TA) pathway, methionine is transaminated to 4-methyl-thio-2-oxobutyrate, follwed by the rate limting oxidative decarboxylation to 3-methyl-thiopropionate by the branched chain 2-ketoacid-decarboxylase. In normal humans TA pathway exists but is of minor quantitative importance. In the present study we show that a rat skeletal-muscle preparation convert methionine carbon into TCA cycle intermediates, lactate, glutamate, alanine and CO2. The use of pyruvate as the co-substrate increased the recovery of both labels in CO2 and stimulated transamination. alpha-keto
- H+ + 4-Methyl-Thio-Oxo-Butyrate -> CO2 + 3-Methyl-Thio-Propionate in the cytosol. Methionine Decarboxylase (EC 3.1.1.3), no gene assigned. PMID 100496, 619045. The metabolism of 3-methylthiopropionate appears to be almost exclusively an hepatic process, on the basis of studies with homogenates of rat tissues. Transamination pathway of methionine may contribute significantly to methionine catabolism, especially when the capabilities of trans-sulfuration have been or impaired. 48% of the methionine transamination occurs in skeletal muscle and 40% in liver. One proton added to substrate side for mass and charge balance.
- H+ + NADH + L-Cystine <-> NAD+ + 2 L-Cysteine in the cytosol. L-Cysteine:NAD+ Oxidoreductase; (EC 1.8.1.6), no gene assigned. KEGG R00892.
- H+ + Sulfite + L-Cysteine <-> S-Sulfo-L-Cysteine in the cytosol. Formation of Sulfocysteine, no gene assigned. PMID 2621485. non-enzymatic reaction. Sulfocysteine is excreted in the urine.One proton added for elemental balancing.
- 2 Reduced Glutathione + L-Homocystine <-> 2 L-Homocysteine + Glutathione Disulfide (Oxidized Glutathione) in the cytosol. Formation of Homocystine, no gene assigned. PMID 6808450, 24302617. The homocystinurias occur as a result of genetically determined defects in the metabolism of homocysteine (15). The most common etiology, cystathionine-P-synthase deficiency, results in a decrease in the rate of conversion of homocysteine to cystathionine and is generally accompanied by hyper&ethionine&ia. Deficiencies in the remethylation of homocysteine to methionine cause homocystinemia accompanied by hypomethioninemia but are much less common. In all these disorders, accumulated homocysteine is oxidized to homocystine, which is found in excessive amounts in blood and urine.
- 5-Methyltetrahydrofolate + L-Homocysteine -> H+ + L-Methionine + 5,6,7,8-Tetrahydrofolate in the cytosol. Methionine Synthase (EC 2.1.1.13), encoded by MTR. PMID 8968736, 9013615.
- H2O + ATP + L-Methionine -> Orthophosphate + S-Adenosyl-L-Methionine + Diphosphate in the cytosol. Methionine Adenosyltransferase (EC 2.5.1.6), encoded by MAT1A or (MAT2B and MAT2A) or (MAT2B and MAT2A).
- S-Adenosyl-L-Methionine + 5,6,7,8-Tetrahydrofolate -> S-Adenosyl-L-Homocysteine + 5-Methyltetrahydrofolate in the cytosol. Histamine N-Methyltransferase (EC 2.1.1.8), encoded by HNMT.
- H2O + S-Adenosyl-L-Homocysteine <-> Adenosine + L-Homocysteine in the cytosol. Adenosylhomocysteinase (EC 3.3.1.1), encoded by AHCY or AHCYL1 or AHCYL1. PMID 12590576, 2596825.
- H2O + Homocysteine Thiolactone <-> H+ + L-Homocysteine in the cytosol. Arylesterase (EC 3.1.1.2), no gene assigned. PMID 11226414, 12234471.
- L-Serine + L-Homocysteine -> H2O + L-Cystathionine in the cytosol. Cystathionine Beta-Synthase (EC 4.2.1.22), encoded by CBS. PMID 681363, 9790750.
- H2O + L-Cystathionine -> Ammonium + 2-Oxobutanoate + L-Cysteine in the cytosol. Cystathionine G-Lyase (EC 4.4.1.1), encoded by CTH or CTH. PMID 10727430, 15189131.
- H+ + S-Adenosyl-L-Homocysteine + N,N-Dimethylglycine -> S-Adenosyl-L-Methionine + Sarcosine in the cytosol. S-Adenosyl-L-Methionine:Sarcosine N-Methyltransferase (EC 1.5.8.4), encoded by SARDH or DMGDH. KEGG R07243.
- S-Adenosyl-L-Methionine + DNA -> H+ + S-Adenosyl-L-Homocysteine + DNA 5-Methylcytosine in the cytosol. S-Adenosyl-L-Methionine:DNA (Cytosine-5-)-Methyltransferase (EC 2.1.1.37), encoded by DNMT3B or TRDMT1 or DNMT3A or DNMT1 or DNMT3L. KEGG R00380.
- H2O + N-Acetylmethionine <-> Acetate + L-Methionine in the cytosol. N-Acyl-Aliphatic-L-Amino Acid Amidohydrolase (EC 3.5.1.14), encoded by ACY1. PMID 9518469.
- H2O + Oxygen + L-Methionine -> Hydrogen Peroxide + Ammonium + 2-Keto-4-Methylthiobutyrate in the cytosol. L-Amino-Acid Oxidase (EC 1.4.3.2), encoded by IL4I1. KEGG R00648.
- H2O [cytosol] + Sulfite [cytosol] + 2 Ferricytochrome C [mitochondrion] -> 2 H+ [cytosol] + 2 Ferrocytochrome C [mitochondrion] + Sulfate [cytosol]. Sulfite Oxidase (EC 1.8.2.1), encoded by SUOX. PMID 14729666. MM/TDV; r0140
- H+ + Sulfite + 3-Mercaptopyruvate -> Pyruvate + Thiosulfate in the cytosol. 3-Mercaptopyruvate:Cyanide Sulfurtransferase (EC 2.8.1.2), encoded by MPST or TST. PMID 1953758, 851908.
- Sulfite + 3-Mercaptopyruvate -> Pyruvate + Thiosulfate in the cytosol. 3-Mercaptopyruvate:Cyanide Sulfurtransferase (EC 2.8.1.2), encoded by MPST or TST. KEGG R03105.
- NAD+ + 3-Mercaptolactate <-> H+ + NADH + 3-Mercaptopyruvate in the cytosol. 3-Mercaptolactate:NAD+ Oxidoreductase (EC 1.1.1.27), encoded by LDHAL6B or (LDHB and LDHA) or UEVLD or LDHC or LDHC or LDHB or LDHAL6A or LDHA. PMID 7054184.
- Hydrogen Cyanide + 3-Mercaptopyruvate -> H+ + Pyruvate + Thiocyanate in the cytosol. 3-Mercaptopyruvate Sulfurtransferase (EC 2.8.1.2), encoded by MPST. PMID 4828222. MM AMF. assay developed to find activity in red and white blood cells
- H+ + 2-Oxoglutarate + 3-Sulfino-L-Alanine -> L-Glutamate + 3-Sulfinopyruvate in the mitochondrion. 3-Sulfino-Alanine Transaminase (Irreversible), Mitochondrial (EC 2.6.1.1), encoded by GOT2. PMID 3346220. MM. activity measured in rat, 3-sulfinoalanine is substrate found in human brain
- H2O + 3-Sulfinopyruvate -> H+ + Pyruvate + Sulfite in the mitochondrion. 3-Sulfinopyruvate Hydrolase (Spotaneous Reaction), Mitochondrial (EC 3.13.1), no gene assigned. PMID 3346220.
- H2O + Oxygen + Sulfite -> Hydrogen Peroxide + Sulfate in the mitochondrion. Sulfite:Oxygen Oxidoreductase (EC 1.8.3.1), encoded by SUOX. PMID 12763039, 16475804, 17459792.
- 2-Oxoglutarate + L-Cysteine <-> L-Glutamate + 3-Mercaptopyruvate in the mitochondrion. Cysteine Transaminase, Mitochondrial (EC 2.6.1.3), encoded by GOT2. PMID 15189131, 754189.
- 2-Oxoglutarate + L-Cysteic Acid <-> L-Glutamate + 3-Sulfonatopyruvate in the mitochondrion. L-Cysteate:2-Oxoglutarate Aminotransferase, Mitochondrial (EC 2.6.1.1), encoded by GOT2. PMID 3346220. described in PMID: 3346220 and KEGG  MM
- NAD+ + (S)-3-Sulfonatolactate <-> H+ + NADH + 3-Sulfonatopyruvate in the mitochondrion. L-Sulfolactate Dehydrogenase (NAD+), Mitochondrial (EC 1.1.1.37), encoded by MDH2. PMID 15758220, 3346220. AMF EC: 1.1.1.272
- S-Adenosyl-L-Methionine + DNA -> S-Adenosyl-L-Homocysteine + H+ + DNA 5-Methylcytosine in the nucleus. DNA (Cytosine-5-)-Methyltransferase, Nucleus (EC 2.1.1.37), encoded by TRDMT1 or DNMT3A or DNMT1 or TRDMT1 or TRDMT1 or DNMT3A or DNMT3B or DNMT3B or DNMT3B or TRDMT1 or DNMT3B or TRDMT1 or DNMT3A or DNMT3A or TRDMT1. PMID 1594447.
- (S)-3-Sulfonatolactate [cytosol] -> (S)-3-Sulfonatolactate [extracellular space]. L-Sulfolactate Transport (Cytosol to Extracellular), no gene assigned. PMID 15758220.
- S-Adenosylmethioninamine -> 5-Methylthioadenosine + Adenosylmethioninamine-Potential in the cytosol. Virtual Reaction/Potential Definition, no gene assigned.
- H2O + Oxygen + Putrescine <-> Ammonium + Hydrogen Peroxide + 4-Aminobutanal in the extracellular space. Putrescine:Oxygen Oxidoreductase (Deaminating) (EC 1.4.3.6), encoded by AOC1. PMID 12072962, 15795708, 17006978, 6403048.
- Acetyl Coenzyme A + L-Methionine <-> H+ + CoA + N-Acetylmethionine in the mitochondrion. Amino-Acid N-Acetyltransferase (EC 2.3.1.1), encoded by NAGS. PMID 12459178, 12594532.
- Acetyl Coenzyme A + L-Cystathionine <-> H+ + CoA + N-Acetyl-L-Cystathionine in the mitochondrion. Amino-Acid N-Acetyltransferase (EC 2.3.1.1), encoded by NAGS. PMID 7126172.
- Acetyl Coenzyme A + L-Cysteine <-> H+ + CoA + N-Acetyl-L-Cysteine in the mitochondrion. Amino-Acid N-Acetyltransferase (EC 2.3.1.1), encoded by NAGS. PMID 7126172, 8898873.
- 3'-Phosphoadenylyl Sulfate + Reduced Thioredoxin -> 2 H+ + Adenosine 3,5-Bismonophosphate + Sulfite + Oxidized Thioredoxin in the cytosol. RE3009C, encoded by SULT1A3.
- Oxygen + 2 Hypotaurine -> 2 Taurine in the extracellular space. Hypotaurine Oxidase, Extracellular, no gene assigned.
- H2O + 2,3-Diketo-5-Methylthio-1-Phosphopentane -> H+ + Orthophosphate + 1,2-Dihydroxy-5-(Methylthio)Pent-1-En-3-One in the cytosol. Acireductone Synthase (Homo Sapiens), no gene assigned. PMID 21749716. taken from RBC model
- Oxygen + 1,2-Dihydroxy-5-(Methylthio)Pent-1-En-3-One -> H+ + Formate + 2-Keto-4-Methylthiobutyrate in the cytosol. Acireductone Dixoygenase 1 (Homo Sapiens), no gene assigned. PMID 21749716. taken from RBC model
- L-Serine -> Ammonium + Pyruvate in the cytosol. L-Serine Ammonia-Lyase Ec:4.3.1.17, encoded by SDS. PMID 4433562.
- H2O + 2,3-Diketo-5-Methylthio-1-Phosphopentane -> Orthophosphate + 1,2-Dihydroxy-5-(Methylthio)Pent-1-En-3-One in the cytosol. 5- (Methylthio)-2, 3-Dioxopentyl-Phosphate Phosphohydrolase (Isomerizing) (EC 3.1.3.77), encoded by ENOPH1. KEGG R07395.
- Oxygen + 1,2-Dihydroxy-5-(Methylthio)Pent-1-En-3-One -> 2 H+ + Formate + Carbon Monoxide + 3-(Methylthio)Propionic Acid in the cytosol. 1, 2-Dihydroxy-5- (Methylthio)Pent-1-En-3-One:Oxygen Oxidoreductase (Formate- And Co-Forming) (EC 1.13.11.53), encoded by ADI1. KEGG R07363.
- Oxygen + 1,2-Dihydroxy-5-(Methylthio)Pent-1-En-3-One -> 2 H+ + Formate + 2-Keto-4-Methylthiobutyrate in the cytosol. 1, 2-Dihydroxy-5- (Methylthio)Pent-1-En-3-One:Oxygen Oxidoreductase (Formate-Forming) (EC 1.13.11.54), encoded by ADI1. KEGG R07364.